A compound

Properties:
Formula: C15H9O6
Exact mass: 285.0399
Mol weight: 285.2284

Classification:
Lipids > PK  Polyketides > PK12 Flavonoids > PK1201 Anthocyanidins
Phytochemical compounds > Flavonoids > Flavonoids > Anthocyanidins and anthocyanins

The compound described above: Riccionidin A
KEGG compound C08728

Cross-references:
CAS: 155518-34-6
PubChem: 10921
ChEBI: 8851
LIPIDMAPS: LMPK12010445
KNApSAcK: C00002388
3DMET: B02360
